enviPath rule Aromatic dicarboxylate > Aromatic carboxylate + CO2: [#8:5]([H])-[c:6]1[c:7][c:8](-[#6:9](-[#8-:10])=[O:11])[c:1]([c:12][c:13]1-[#1,#8:14]([H]))-[#6](-[#8-])=O>>[#8:5]([H])-[c:6]1[c:7][c:8]([c:1][c:12][c:13]1-[#1,#8:14]([H]))-[#6:9](-[#8-:10])=[O:11]

[#8:5]([H])-[c:6]1[c:7][c:8](-[#6:9](-[#8-:10])=[O:11])[c:1]([c:12][c:13]1-[#1,#8:14]([H]))-[#6](-[#8-])=O
[#8:5]([H])-[c:6]1[c:7][c:8]([c:1][c:12][c:13]1-[#1,#8:14]([H]))-[#6:9](-[#8-:10])=[O:11]